Reaction: 100 CMP (MNXM1103302) + ps_BS (MNXM1108037) = CDP-diacylglycerol (MNXM732256) + 100 L-serine (MNXM737787)
Not balanced or not checked.

The same reaction in each source database:
- ModelSEED: L-Serine + 0.01 CDP-diacylglycerol = CMP + H+ + 0.01 ps_BS

Names: phosphatidylserine synthase, yeast-specific; PSERS_SC

Source identifiers: ModelSEED rxn05281
MetaNetX MNXR144558
